Enzyme: CSNK1G2 (casein kinase 1 gamma 2)
Species: Homo sapiens
Database: iPTMnet

Substrates (phosphorylation sites) (2):
- CERT1 (ceramide transporter 1): S132 (SIGNOR); PMID 19005213
- SMAD3 (SMAD family member 3): S418 (neXtProt); S418 (SIGNOR); PMID 18794808
